Data on one enzyme class from the literature (BRENDA) (part 1 of 7)

Enzyme: EC 1.7.1.1: nitrate reductase (NADH).
Synonyms: assimilatory NADH:nitrate reductase, Assimilatory nitrate reductase, cytosolic NADH nitrate reductase, EC 1.6.6.1, NADH-dependent nitrate reductase, NADH-Nar, NADH-nitrate reductase, NADH-NO3- reductase, NADH:nitrate oxidoreductase, NaR, NaR1, Nia2, NR, NR1, NR2, reductase, nitrate
KEGG pathways: Microbial metabolism in diverse environments; Nitrogen metabolism
MetaCyc pathways: menaquinol-4 biosynthesis II; nitrate reduction II (assimilatory); nitrate reduction V (assimilatory)
Protein:
- Zea mays, Hordeum vulgare, Chlorella vulgaris, Spinacia oleracea, Cucurbita pepo, Glycine max, Oryza sativa, Agrostemma githago, Auxenochlorella pyrenoidosa, Cucurbita maxima, Triticum aestivum, Solanum lycopersicum, Nicotiana tabacum, Ankistrodesmus braunii, Thalassiosira pseudonana, Cucurbita sp., Pisum arvense, Amaranthus hybridus, Capsicum frutescens, Chenopodium album, Cucumis sativus, Lemna minor, Raphanus sativus, [Chlorella] fusca, Dunaliella tertiolecta, Phaeocystis antarctica, Skeletonema costatum, Skeletonema tropicum, Thalassiosira antarctica, Amaranthus tricolor, Sinapis alba, Nicotiana plumbaginifolia, Gossypium hirsutum, Arabidopsis thaliana, Chlorella sp., Neopyropia yezoensis, Agarophyton tenuistipitatum, Aspergillus niger, Emiliania huxleyi, Saccharomyces cerevisiae, Polytrichum commune, Glyceria maxima, Phragmites australis, Tetraselmis gracilis, Ulva sp., Helianthus annuus, Lupinus albus, Physcomitrium patens, Selaginella kraussiana, Chlamydomonas reinhardtii, Homo sapiens, Agarophyton chilense [Gowri 1989, Min Kuo 1982, Howard 1982, Howard 1981, De La Rosa 1981, Kuo 1980, Wray 1979, Giri 1979, Smarrelli 1979, Maldonado 1978, Jolly 1978, Campbell 1978, Solomonson 1975, Kadam 1974, Kende 1972, Vennesland 1971, Smarrelli 1983, Ferrario 1983, Jawali 1983, Redinbaugh 1983, Datta 1983, Daniel-Vedele 1989, Vaucheret 1989, Barber 1989, Balanidin 1986]
- further papers [Solomonson 1986a, Jawali 1984, Aryan 1984, Smarrelli 1980, Echevarria 1984, Aryan 1985, Jones 1985, Trinity 1991, Barber 1990, Kubo 1988, Barber 1987, Oji 1987, Kay 1986, Campbell 1986, Batt 1983, Solomonson 1987, Poulle 1987, Leong 1980, Maldonado 1982, Palacian 1974, Wallace 1975, De La Rosa 1977, Wray 1981, Maurino 1986, Leong 1982]
- further papers [Schloemer 1973, Hageman 1971, Zumft 1970, Sorger 1986, Gao 2000, Sane 1987, Schuster 1989, Castillo 1976, Solomonson 1986b, Fido 1987, Campbell 1983, Nakagawa 1985, Fido 1984, Redinbaugh 1985, Oji 1985, Moureaux 1989, Jolly 1976, Tischler 1978, Skipper 2001, Lim 2001, Trimboli 1996, Quinn 1996, Barber 2001, Kanayama 1999, Nakamura 1993]
- further papers [Lopes 2002, Su 1997, Gao 1993, Aiken 2003, Barber 2002, Iwamoto 2003, Desikan 2002, Sherameti 2005, Quan 2005, Panda 2005, Munzarova 2006, Rigobello-Masini 2006, Lartigue 2005, Correia 2005, Sinnige 2005, Provan 2006, Lambeck 2010, Nemie-Feyissa 2013, Llamas 2017, Chow 2013]
- Berlin strain; Chlorella sp., Chlorella sp. Berlin [Solomonson 1972]
- E1F1; Rhodobacter capsulatus, Rhodobacter capsulatus E1F1 [Blasco 1997]
- L. cv Steptoe; Hordeum vulgare [Kuo 1982]
- L. cv. Bindawarra; Triticum aestivum [Aryan 1983]
- L. cv. Olympic; Triticum aestivum [Sherrard 1979]
- and strain IM-43B; Bradyrhizobium sp., Bradyrhizobium sp. 750 [Chamber-Perez 2002]
- cultivar Chibli F1; Solanum lycopersicum [Debouba 2006]
- cultivar Jessy; Lactuca sativa [Dubois 2005]
- cultivar Klaxon; Hordeum vulgare [Fan 2006]
- cultivar Ofanto; Triticum turgidum subsp. durum [Carillo 2005]
- cultivar Wisconsin; Cucumis sativus [Reda 2006]
- cv W64A * W182E; Zea mays [Long 1990, Poulle 1987, Nakagawa 1984]
- cv. Mill, membrane-bound isozyme remains more active in the dark and is more easily recovered after transfer to light than cytosolic isoform, inhibition of both forms by saline stress, cytosolic form is strongly induced and strictly dependent on presence of nitrate; Solanum lycopersicum [Lo Piero 2003]
- cv. Steptoe, gene nar1; Hordeum vulgare [Sicher 2008]
- enzyme activity under different conditions, stability and activity of enzyme is not affected by reduced nitrogen sources; Ogataea angusta [Navarro 2003]
- expression of amino-terminal, molybdenum-containing domain in Escherichia coli either as His-tagged or GST-tagged fusion protein; Spinacia oleracea [Pollock 2002]
- gene nasA; Conticribra weissflogii, Skeletonema costatum, Thalassia testudinum [Adhitya 2007]
- italica; Brassica oleracea [Hageman 1971]
- rapid inactivition/activation of enzyme in response to dark/light transition; Nicotiana plumbaginifolia [Lillo 2003]
- recombinant flavin domain; Spinacia oleracea [Trimboli 1996]
- strains H37Rv and RVW3; Mycobacterium tuberculosis [Sohaskey 2005]
- tea; Camellia sinensis [Venkatesan 2005]
- var. macrocarpa; Suaeda maritima [Billard 1982]
- variant RH-30; Brassica juncea [Nathawat 2005]
- wild-type and nr1-mutant plants; Glycine max [Streit 1985]
- A0A286R227; Ulva prolifera [BRENDA reference 765265]
- A0A286R227 (cf. EC 1.6.2.2); Ulva prolifera [You 2018]
- I7FGL8; Mycolicibacterium smegmatis, Mycolicibacterium smegmatis ATCC 700084 [Cardoso 2021]
- NIA (Q9FUC2) (expression in Pichia pastoris); Ricinus communis [Tsai 2003]
- NIA2 (P11035); Arabidopsis thaliana [Barbier 2005]
- NIA2 (P11035), NIA1 (P11832) (NIA2 (P11035): isoform Nia2; NIA1 (P11832): isoform Nia1); Arabidopsis thaliana [Mohn 2019]
- niaD (B1B5E3), niaD (B1B5E4) (niaD (B1B5E3): fragment; strain JCM11502, gene niaD; niaD (B1B5E4): fragment; strain JCM11502, gene niaD); Fusarium oxysporum, Fusarium oxysporum JCM 11502 [Fujii 2008]
- NNR1 (P17571); Zea mays [Hyde 1990]
- Pden_4449 (A1BAG9) (i.e. assimilatory nitrate reductase (NADH) alpha subunit); Paracoccus denitrificans, Paracoccus denitrificans Pd 1222 [Luque-Almagro 2017]
- Pden_4449 (A1BAG9) (i.e. assimilatory nitrate reductase (NADH) alpha subunit NasC); Paracoccus denitrificans, Paracoccus denitrificans Pd 1222 [Pinchbeck 2019]
- Q9XGW5; Zea mays [Barbier 2005]

References:
[Streit 1985] Streit, L.; Nelson, R.S.; Harper, J.E. Nitrate reductases from wild-type and nr1-mutant soybean (Glycine max L. merr.) leaves (1985), Plant Physiol., 78, 80-84.
[Gowri 1989] Gowri, G.; Campbell, W.H. cDNA clones for corn leaf NADH:nitrate reductase and chloroplast NAD(P)+:glyceraldehyde-3-phosphate dehydrogenase (1989), Plant Physiol., 90, 792-798.
[Min Kuo 1982] Min Kuo, T.; Somers, D.A.; Kleinhofs, A.; Warner, R.L. NADH-nitrate reductase in barley leaves. Identification and amino acid composition of subunit protein (1982), Biochim. Biophys. Acta, 708, 75-81.
[Howard 1982] Howard, W.D.; Solomonson, L.P. Quaternary structure of assimilatory NADH:nitrate reductase from Chlorella (1982), J. Biol. Chem., 257, 10243-10250.
[Howard 1981] Howard, W.D.; Solomonson, L.P. Kinetic mechanism of assimilatory NADH:nitrate reductase from Chlorella (1981), J. Biol. Chem., 256, 12725-12730.
[De La Rosa 1981] De La Rosa, F.F.; Palacian, E. Spinach nitrate reductase. Kinetic studies of NADH-diaphorase (1981), Plant Sci. Lett., 21, 1-8.
[Kuo 1980] Kuo, T.; Kleinhofs, A.; Warner, R.L. Purification and partial characterization of nitrate reductase from barley leaves (1980), Plant Sci. Lett., 17, 371-381.
[Wray 1979] Wray, J.L.; Small, I.S.; Brown, J. A model for the subunit composition of higher-plant NADH-nitrate reductase (1979), Biochem. Soc. Trans., 7, 739-741.
[Giri 1979] Giri, L.; Ramadoss, C.S. Physical studies on assimilatory nitrate reductase from Chlorella vulgaris (1979), J. Biol. Chem., 254, 11703-11712.
[Smarrelli 1979] Smarrelli, J.; Campbell, W.H. NADH dehydrogenase activity of higher plant nitrate reductase (NADH) (1979), Plant Sci. Lett., 16, 139-147.
[Sherrard 1979] Sherrard, J.H.; Dalling, M.J. In vitro stability of nitrate reductase from wheat leaves (1979), Plant Physiol., 63, 346-353.
[Maldonado 1978] Maldonado, J.M.; Notton, B.A.; Hewitt, E.J. Inhibitory effects of ferrocytochrome c on NADH-nitrate reductase activity of spinach (Spinacia oleracea L.) (1978), Plant Sci. Lett., 13, 143-150.
[Jolly 1978] Jolly, S.O.; Tolbert, N.E. NADH-nitrate reductase inhibitor from soybean leaves (1978), Plant Physiol., 62, 197-203.
[Campbell 1978] Campbell, W.H.; Smarrelli, J. Purification and kinetics of higher plant NADH:nitrate reductase (1978), Plant Physiol., 61, 611-616.
[Solomonson 1975] Solomonson, L.P.; Lorimer, G.H.; Hall, R.L.; Borchers, R.; Bailey, J.L. Reduced nicotinamide adenine dinucleotide-nitrate reductase of Chlorella vulgaris. Purification, prosthetic groups, and molecular properties (1975), J. Biol. Chem., 250, 4120-4127.
[Kadam 1974] Kadam, S.S.; Gandhi, A.P.; Sawhney, S.K.; Naik, M.S. Inhibitor of nitrate reductase in the roots of rice seedlings and its effect on the enzyme activity in the presence of NADH (1974), Biochim. Biophys. Acta, 350, 162-170.
[Kende 1972] Kende, H.; Shen, T.C. Nitrate reductase in Agrostemma githago. Comparison of the inductive effects of nitrate and cytokinin (1972), Biochim. Biophys. Acta, 286, 118-125.
[Vennesland 1971] Vennesland, B.; Jetschmann, C. The nitrate reductase of chlorella pyrenoidosa (1971), Biochim. Biophys. Acta, 229, 554-564.
[Solomonson 1972] Solomonson, L.P.; Vennesland, B. Properties of a nitrate reductase of Chlorella (1972), Biochim. Biophys. Acta, 267, 544-557.
[Smarrelli 1983] Smarrelli, J.; Campbell, W.H. Heavy metal inactivation and chelator stimulation of higher plant nitrate reductase (1983), Biochim. Biophys. Acta, 742, 435-445.
[Ferrario 1983] Ferrario, S.; Hirel, B.; Gadal, P. Immuno chemical characterization of nitrate reductase from spinach leaves and roots (1983), Biochem. Biophys. Res. Commun., 113, 733-737.
[Jawali 1983] Jawali, N.; Sane, P.V. Mechanism of reactivation of cyanide-inactivated nitrate reductase by flavins in light (1983), FEBS Lett., 158, 213-216.
[Redinbaugh 1983] Redinbaugh, M.G.; Campbell, W.H. Reduction of ferric citrate catalyzed by NADH:nitrate reductase (1983), Biochem. Biophys. Res. Commun., 114, 1182-1188.
[Datta 1983] Datta, N.; Rao, L.V.M.; Guha-Mukherjee, S.; Sopory, S.K. Activation and stabilization of nitrate reductase by NADH in wheat and maize (1983), Phytochemistry, 22, 821-824.
[Daniel-Vedele 1989] Daniel-Vedele, F.; Dorbe, M.F.; Caboche, M.; Rouze, P. Cloning and analysis of the tomato nitrate reductase-encoding gene: protein domain structure and amino acid homologies in higher plants (1989), Gene, 85, 371-380.
[Vaucheret 1989] Vaucheret, H.; Vincentz, M.; Kronenberger, J.; Caboche, M.; Rouze, P. Molecular cloning and characterisation of the two homologous genes coding for nitrate reductase in tobacco (1989), Mol. Gen. Genet., 216, 10-15.
[Barber 1989] Barber, M.J.; Notton, B.A.; Kay, C.J.; Solomonson, L.P. Chloride inhibition of spinach nitrate reductase (1989), Plant Physiol., 90, 70-94.
[Balanidin 1986] Balanidin, T.; Fernandez, V.M.; Aparicio, P.J. Characterization of the reversible inactivation of Ankistrodesmus braunii nitrate reductase by hydroxylamine (1986), Plant Physiol., 82, 65-70.
[Solomonson 1986a] Solomonson, L.P.; McCreery, M.J. Radiation inactivation of assimilatory NADH:nitrate reductase from Chlorella. Catalytic and physical sizes of functional units (1986), J. Biol. Chem., 261, 806-810.
[Jawali 1984] Jawali, N.; Sane, P.V. Inhibition of the nitrate reductase complex from spinach by oxylamines (1984), Phytochemistry, 23, 225-228.
[Aryan 1984] Aryan, A.P.; Wallace, W.; Nicholas, D.J.D. Effects of NADH and thiol compounds on wheat leaf nitrate reductase (1984), Phytochemistry, 23, 719-721.
[Smarrelli 1980] Smarrelli, J.; Campbell, W.H. Activation of Thalassiosira pseudonana NADH: nitrate reductase (1980), Phytochemistry, 19, 1601-1605.
[Echevarria 1984] Echevarria, C.; Maurino, S.G.; Maldonado, J.M. Reversible inactivation of maize leaf nitrate reductase (1984), Phytochemistry, 23, 2155-2158.
[Aryan 1985] Aryan, A.P.; Wallace, W. Reversible inactivation of wheat leaf nitrate reductase by NADH, involving superoxide ions generated by the oxidation of thiols and FAD (1985), Biochim. Biophys. Acta, 827, 215-220.
[Jones 1985] Jones, P.W.; Mhuimhneachain, M.N. The activity and stability of wheat nitrate reductase in vitro (1985), Phytochemistry, 24, 385-392.
[Trinity 1991] Trinity, P.M.; Filner, P. Activation and inactivation of NADH nitrate reductase in tobacco XD cells (1991), Phytochemistry, 30, 69-71.
[Long 1990] Long, D.M.; Oaks, A. Stabilization of nitrate reductase in maize roots by chymostatin (1990), Plant Physiol., 93, 846-850.
[Barber 1990] Barber, M.J.; Notton, B.A. Spinach nitrate reductase (1990), Plant Physiol., 93, 537-540.
[Kubo 1988] Kubo, Y.; Ogura, N.; Nakagawa, H. Limited proteolysis of the nitrate reductase from spinach leaves (1988), J. Biol. Chem., 263, 19684-19689.
[Barber 1987] Barber, M.J.; Notton, B.A.; Solomonson, L.P. Oxidation-reduction midpoint potentials of the molybdenum center in spinach NADH:nitrate reductase (1987), FEBS Lett., 213, 372-374.
[Oji 1987] Oji, Y.; Ryoma, Y.; Wakiuchi, N.; Okamoto, S. Effect of inorganic orthophosphate on in vitro activity of NADH-nitrate reductase isolated from 2-row barley leaves (1987), Plant Physiol., 83, 472-474.
[Kay 1986] Kay, C.J.; Barber, M.J. Assimilatory nitrate reductase from Chlorella. Effect of ionic strength and pH on catalytic activity (1986), J. Biol. Chem., 261, 14125-14129.
[Campbell 1986] Campbell, W.H. Properties of bromophenol blue as an electron donor for higher plant NADH:nitrate reductase (1986), Plant Physiol., 82, 729-732.
[Batt 1983] Batt, R.G.; Wallace, W. A comparison of the effect of trypsin and a maize root proteinase on nitrate reductase and other enzymes from maize (1983), Biochim. Biophys. Acta, 744, 205-211.
[Solomonson 1987] Solomonson, L.P.; Mc Creery, M.J.; Kay, C.J.; Barber, M.J. Radiation inactivation analysis of assimilatory NADH:nitrate reductase. Apparent functional sizes of partial activities associated with intact and proteolytically modified enzyme (1987), J. Biol. Chem., 262, 8934-8939.
[Poulle 1987] Poulle, M.; Oaks, A.; Bzonek, P.; Goodfellow, V.J.; Solomonson, L.P. Characterization of nitrate reductases from corn leaves (Zea mays cv W64AxW182E) and Chlorella vulgaris (1987), Plant Physiol., 85, 375-378.
[Leong 1980] Leong, C.C.; Shen, T.C. Nitrate reductase inhibitor of rice plants (1980), Biochim. Biophys. Acta, 612, 245-252.
[Maldonado 1982] Maldonado, J.M.; Notton, B.A.; Hewitt, E.J. The reactivation of nitrate reductase from spinach (Spinacea oleracea L.) inactivated by NADH and cyanide: effects of peroxidase and associated systems (1982), Planta, 156, 289-294.
[Aryan 1983] Aryan, A.P.; Batt, R.G.; Wallace, W. The reactivation of nitrate reductase from spinach (Spinacia oleracea L.) Inactivated by NADH and cyanide: effects of peroxidase and associated systems (1983), Plant Physiol., 71, 582-587.
[Palacian 1974] Palacian, E.; De La Rosa, F.; Castillo, F.; Gomez-Moreno, C. Nitrate reductase from Spinacia oleracea. Reversible inactivation by NAD(P)H and by thiols (1974), Arch. Biochem. Biophys., 161, 441-447.
[Wallace 1975] Wallace, W. Effects of a nitrate reductase inactivating enzyme and NAD(P)H on the nitrate reductase from higher plants and Neurospora (1975), Biochim. Biophys. Acta, 377, 239-250.
[De La Rosa 1977] De La Rosa, F.F.; Castillo, F.; Palacian, E. Effects of denaturing agents on spinach nitrate reductase (1977), Phytochemistry, 16, 875-879.
[Wray 1981] Wray, J.L.; Kirk, D.W. Inhibition of NADH-nitrate reductase degradation in barley leaf extracts by leupeptin (1981), Plant Sci. Lett., 23, 207-213.
[Maurino 1986] Maurino, S.G.; Echevarria, C.; Mejias, J.A.; Vargas, M.A.; Maldonado, J.M. Properties of the in vivo nitrate reductase assay in maize, soybean, and spinach leaves (1986), J. Plant Physiol., 124, 123-130.
[Billard 1982] Billard, J.P.; Boucaud, J. Effect of sodium chloride on the nitrate reductase of Suaeda maritima var. macrocarpa (1982), Phytochemistry, 21, 1225-1228.
[Kuo 1982] Kuo, T.M.; Warner, R.L.; Kleinhofs, A. In vitro stability of nitrate reductase from barley leaves (1982), Phytochemistry, 21, 531-533.
[Leong 1982] Leong, C.C.; Shen, T.C. Action kinetics of the inhibition of nitrate reductase of rice plants (1982), Biochim. Biophys. Acta, 703, 129-133.
[Schloemer 1973] Schloemer, R.H.; Garrett, R.H. Partial purification of the NADH-nitrate reductase complex from Chlorella pyrenoidosa (1973), Plant Physiol., 51, 591-593.
[Hageman 1971] Hageman, R.H.; Hucklesby, D.P. Nitrate reductase from higher plants (1971), Methods Enzymol., 23A, 491-503.
[Zumft 1970] Zumft, W.G.; Aparicio, P.J.; Paneque, A.; Losada, M. Structural and functional role of FAD in the NADH-nitrate reducing system from Chlorella (1970), FEBS Lett., 9, 157-160.
[Sorger 1986] Sorger, G.; Gooden, D.O.; Earle, E.D.; McKinnon, J. NADH nitrate reductase and NAD(P)H nitrate reductase in genetic variants and regenerating callus of maize (1986), Plant Physiol., 82, 473-478.
[Gao 2000] Gao, Y.; Smith, G.J.; Alberte, R.S. Temperature dependence of nitrate reductase activity in marine phytoplankton: Biochemical analysis and ecological implications (2000), J. Phycol., 36, 304-313.
[Sane 1987] Sane, P.V.; Kumar, N.; Baijal, M.; Singh, K.K.; Kochhar, V.K. Activation of nitrate reductase by calcium and calmodulin (1987), Phytochemistry, 26, 1289-1291.
[Schuster 1989] Schuster, C.; Schmidt, S.; Mohr, H. Effect of nitrate, ammonium, light and a plastidic factor on the appearance of multiple forms of nitrate reductase in mustard (Sinapis alba L.) cotyledons (1989), Planta, 177, 74-83.
[Castillo 1976] Castillo, F.; De La Rosa, F.F.; Calero, F.; Palacian, E. Nitrate reductase from Spinacia oleracea. FAD and the inactivation by NAD (P) H (1976), Biochem. Biophys. Res. Commun., 69, 277-284.
[Solomonson 1986b] Solomonson, L.P.; Barber, M.J.; Robbins, A.P.; Oaks, A. Functional domains of assimilatory NADH:nitrate reductase from Chlorella (1986), J. Biol. Chem., 261, 11290-11294.
[Fido 1987] Fido, R.J. Purification of nitrate reductase from spinach (Spinacia oleracea L.) by immunoaffinity chromatography using a monoclonal antibody (1987), Plant Sci., 50, 111-115.
[Nakagawa 1984] Nakagawa, H.; Poulle, M.; Oaks, A. Characterization of nitrate reductase from corn leaves (Zea mays cv W64A * W182E) (1984), Plant Physiol., 75, 285-289.
[Campbell 1983] Campbell, J.M.; Wray, J.L. Purification of barley nitrate reductase and demonstration of nicked subunits (1983), Phytochemistry, 22, 2375-2382.
[Nakagawa 1985] Nakagawa, H.; Yonemura, Y.; Yamamoto, H.; Sato, T.; Ogura, N.; Sato, R. Spinach nitrate reductase. Purification, molecular weight, and subunit composition (1985), Plant Physiol., 77, 124-128.
[Fido 1984] Fido, R.J.; Notton, B.A. Spinach nitrate reductase: further purification and removal of nicked sub-units by affinity chromatography (1984), Plant Sci. Lett., 37, 87-91.
[Redinbaugh 1985] Redinbaugh, M.G.; Campbell, W.H. Quaternary structure and composition of squash NADH:nitrate reductase (1985), J. Biol. Chem., 260, 3380-3385.
[Oji 1985] Oji, Y.; Mamano, T.; Ryoma, Y.; Miki, Y.; Okamoto, S. Purification and characterization of NADH-nitrate reductase from leaves of 2-row barley, and its activity as affected by some metabolites (1985), J. Plant Physiol., 119, 247-256.
[Moureaux 1989] Moureaux, T.; Leydecker, M.T.; Meyer, C. Purification of nitrate reductase from Nicotiana plumbaginifolia by affinity chromatography using 5AMP-sepharose and monoclonal antibodies (1989), Eur. J. Biochem., 179, 617-620.
[Hyde 1990] Hyde, G.E.; Campbell, W.H. High-level expression in Escherichia coli of the catalytically active flavin domain of corn leaf NADH:nitrate reductase and its comparison to human NADH:cytochrome B5 reductase (1990), Biochem. Biophys. Res. Commun., 168, 1285-1291.
[Chamber-Perez 2002] Chamber-Perez, M.A.; Camacho, M.; Burgos R.de C.A.; Mercedes-Lucas, M.; Fernandez-Pascual, M.; Manclus, J.J.; Rosario de Felipe, M. Nitrate reductase isozymes in Bradyrhizobium sp. (Lupinus) bacteroids: localisation, biochemical and kinetic characteristics (2002), J. Plant Physiol., 159, 525-533.
[Jolly 1976] Jolly, S.O.; Campbell, W.; Tolbert, N.E. NADPH- and NADH-nitrate reductases from soybean leaves (1976), Arch. Biochem. Biophys., 174, 431-439.
[Tischler 1978] Tischler, C.R.; Purvis, A.C.; Jordan, W.R. Factors involved in in vitro stabilization of nitrate reductase from cotton (Gossypium ghirsutum L.) cotyledons (1978), Plant Physiol., 61, 714-717.
[Skipper 2001] Skipper, L.; Campbell, W.H.; Mertens, J.A.; Lowe, D.J. Pre-steady-state kinetic analysis of recombinant Arabidopsis NADH:nitrate reductase. Rate-limiting processes in catalysis (2001), J. Biol. Chem., 276, 26995-27002.
[Blasco 1997] Blasco, R.; Castillo, F.; Martinez-Luque, M. The assimilatory nitrate reductase from the phototrophic bacterium, Rhodobacter capsulatus E1F1, is a flavoprotein (1997), FEBS Lett., 414, 45-49.
[Lim 2001] Lim, B.S.; Holm, R.H. Bis(Dithiolene)molybdenum Analogues Relevant to the DMSO Reductase Enzyme Family: Synthesis, Structures, and Oxygen Atom Transfer Reactions and Kinetics (2001), J. Am. Chem. Soc., 123, 1920-1930.
[Trimboli 1996] Trimboli, A.J.; Quinn, G.B.; Smith, E.T.; Barber, M.J. Thiol modification and site directed mutagenesis of the flavin domain of spinach NADH:nitrate reductase (1996), Arch. Biochem. Biophys., 331, 117-126.
[Quinn 1996] Quinn, G.B.; Trimboli, A.J.; Prosser, I.M.; Barber, M.J. Spectroscopic and kinetic properties of a recombinant form of the flavin domain of spinach NADH:nitrate reductase (1996), Arch. Biochem. Biophys., 327, 151-160.
[Barber 2001] Barber, M.J.; Desai, S.K.; Marohnic, C.C. Assimilatory nitrate reductase: lysine 741 participates in pyridine nucleotide binding via charge complementarity (2001), Arch. Biochem. Biophys., 394, 99-110.
[Kanayama 1999] Kanayama, Y.; Kimura, K.; Nakamura, Y.; Ike, T. Purification and characterization of nitrate reductase from nodule cytosol of soybean plants (1999), Physiol. Plant., 105, 396-401.
[Nakamura 1993] Nakamura, Y.; Ikawa, T. Purification and properties of NADH: nitrate reductase from the red alga Porphyra yezoensis (1993), Plant Cell Physiol., 34, 1239-1249.
[Lopes 2002] Lopes, P.F.; Oliveira, M.d.C.; Colepicolo, P. Characterization and daily variation of nitrate reductase in Gracilaria tenuistipitata (Rhodophyta) (2002), Biochem. Biophys. Res. Commun., 295, 50-54.
[Su 1997] Su, W.; Mertens, J.A.; Kanamaru, K.; Campbell, W.H.; Crawford, N.M. Analysis of wild-type and mutant plant nitrate reductase expressed in the methylotrophic yeast Pichia pastoris (1997), Plant Physiol., 115, 1135-1143.
[Gao 1993] Gao, Y.; Smith, G.J.; Albert, R.S. Nitrate reductase from the marine diatom Skeletonema costatum. Biochemical and immunological characterization (1993), Plant Physiol., 103, 1437-1445.
[Aiken 2003] Aiken, A.M.; Peyton, B.M.; Apel, W.A.; Petersen, J.N. Heavy metal-induced inhibition of Aspergillus niger nitrate reductase: applications for rapid contaminant detection in aqueous samples (2003), Anal. Chim. Acta, 480, 131-142.
[Barber 2002] Barber, M.J.; Desai, S.K.; Marohnic, C.C.; Hernandez, H.H.; Pollock, V.V. Synthesis and bacterial expression of a gene encoding the heme domain of assimilatory nitrate reductase (2002), Arch. Biochem. Biophys., 402, 38-50.
[Pollock 2002] Pollock, V.V.; Conover, R.C.; Johnson, M.K.; Barber, M.J. Bacterial expression of the molybdenum domain of assimilatory nitrate reductase: production of both the functional molybdenum-containing domain and the nonfunctional tungsten analog (2002), Arch. Biochem. Biophys., 403, 237-248.
[Navarro 2003] Navarro, F.J.; Perdomo, G.; Tejera, P.; Medina, B.; Machin, F.; Guillen, R.M.; Lancha, A.; Siverio, J.M. The role of nitrate reductase in the regulation of the nitrate assimilation pathway in the yeast Hansenula polymorpha (2003), FEMS Yeast Res., 4, 149-155.
[Iwamoto 2003] Iwamoto, K.; Shiraiwa, Y. Characterization of NADH: nitrate reductase from the coccolithophorid Emiliania huxleyi (Lohman) Hay & Mohler (Haptophyceae) (2003), Mar. Biotechnol., 5, 20-26.
[Lillo 2003] Lillo, C.; Lea, U.S.; Leydecker, M.T.; Meyer, C. Mutation of the regulatory phosphorylation site of tobacco nitrate reductase results in constitutive activation of the enzyme in vivo and nitrite accumulation (2003), Plant J., 35, 566-573.
[Lo Piero 2003] Lo Piero, A.R.; Cultrone, A.; Monachello, D.; Petrone, G. Different kinetic and regulatory properties of soluble and membrane-bound nitrate reductases in tomato leaves (2003), Plant Sci., 165, 139-145.
[Tsai 2003] Tsai, C.B.; Kaiser, W.M.; Kaldenhoff, R. Molecular cloning and characterization of nitrate reductase from Ricinus communis L. heterologously expressed in Pichia pastoris (2003), Planta, 217, 962-970.
[Desikan 2002] Desikan, R.; Griffiths, R.; Hancock, J.; Neill, S. A new role for an old enzyme: nitrate reductase-mediated nitric oxide generation is required for abscisic acid-induced stomatal closure in Arabidopsis thaliana (2002), Proc. Natl. Acad. Sci. USA, 99, 16314-16318.
[Sherameti 2005] Sherameti, I.; Shahollari, B.; Venus, Y.; Altschmied, L.; Varma, A.; Oelmueller, R. The endophytic fungus Piriformospora indica stimulates the expression of nitrate reductase and the starch-degrading enzyme glucan-water dikinase in tobacco and Arabidopsis roots through a homeodomain transcription factor that binds to a conserved motif in their promoters (2005), J. Biol. Chem., 280, 26241-26247.
[Quan 2005] Quan, D.; Shim, J.H.; Kim, J.D.; Park, H.S.; Cha, G.S.; Nam, H. Electrochemical determination of nitrate with nitrate reductase-immobilized electrodes under ambient air (2005), Anal. Chem., 77, 4467-4473.
[Reda 2006] Reda, M.; Klobus, G. Modifications of the activity of nitrate reductase from cucumber roots (2006), Biol. Plant., 50, 42-47.
[Panda 2005] Panda, S.K.; Choudhury, S. Changes in nitrate reductase activity and oxidative stress response in the moss Polytrichum commune subjected to chromium, copper and zinc phytotoxicity (2005), Braz. J. Plant Physiol., 17, 191-197.
[Munzarova 2006] Munzarova, E.; Lorenzen, B.; Brix, H.; Vojtiskova, L.; Votrubova, O. Effect of NH4+/NO3- availability on nitrate reductase activity and nitrogen accumulation in wetland helophytes Phragmites australis and Glyceria maxima (2006), Environ. Exp. Bot., 55, 49-60.
[Rigobello-Masini 2006] Rigobello-Masini, M.; Masini, J.C.; Aidar, E. The profiles of nitrate reductase and carbonic anhydrase activity in batch cultivation of the marine microalgae Tetraselmis gracilis growing under different aeration conditions (2006), FEMS Microbiol. Ecol., 57, 18-25.
[Carillo 2005] Carillo, P.; Mastrolonardo, G.; Nacca, F.; Fuggi, A. Nitrate reductase in durum wheat seedlings as affected by nitrate nutrition and salinity (2005), Funct. Plant Biol., 32, 209-219.
[Barbier 2005] Barbier, G.G.; Campbell, W.H. Viscosity effects on eukaryotic nitrate reductase activity (2005), J. Biol. Chem., 280, 26049-26054.
[Dubois 2005] Dubois, V.; Botton, E.; Meyer, C.; Rieu, A.; Bedu, M.; Maisonneuve, B.; Mazier, M. Systematic silencing of a tobacco nitrate reductase transgene in lettuce (Lactuca sativa L.) (2005), J. Exp. Bot., 56, 2379-2388.
[Fan 2006] Fan, X.; Gordon-Weeks, R.; Shen, Q.; Miller, A.J. Glutamine transport and feedback regulation of nitrate reductase activity in barley roots leads to changes in cytosolic nitrate pools (2006), J. Exp. Bot., 57, 1333-1340.
[Nathawat 2005] Nathawat, N.S.; Kuhad, M.S.; Goswami, C.L.; Patel, A.L.; Kumar, R. Nitrogen-metabolizing enzymes: Effect of nitrogen sources and saline irrigation (2005), J. Plant Nutr., 28, 1089-1101.
[Venkatesan 2005] Venkatesan, S. Impact of genotype and micronutrient applications on nitrate reductase activity of tea leaves (2005), J. Sci. Food Agric., 85, 513-516.
[Lartigue 2005] Lartigue, J.; Sherman, T.D. Response of Enteromorpha sp. (Chlorophyceae) to a nitrate pulse: Nitrate uptake, inorganic nitrogen storage and nitrate reductase activity (2005), Mar. Ecol., 292, 147-157.
[Sohaskey 2005] Sohaskey, C.D. Regulation of nitrate reductase activity in Mycobacterium tuberculosis by oxygen and nitric oxide (2005), Microbiology, 151, 3803-3810.
[Correia 2005] Correia, M.J.; Fonseca, F.; Azedo-Silva, J.; Dias, C.; David, M.M.; Barrote, I.; Osorio, M.L.; Osorio, J. Effects of water deficit on the activity of nitrate reductase and content of sugars, nitrate and free amino acids in the leaves and roots of sunflower and white lupin plants growing under two nutrient supply regimes (2005), Physiol. Plant., 124, 61-70.
[Sinnige 2005] Sinnige, M.P.; Roobeek, I.; Bunney, T.D.; Visser, A.J.; Mol, J.N.; de Boer, A.H. Single amino acid variation in barley 14-3-3 proteins leads to functional isoform specificity in the regulation of nitrate reductase (2005), Plant J., 44, 1001-1009.
[Debouba 2006] Debouba, M.; Gouia, H.; Valadier, M.H.; Ghorbel, M.H.; Suzuki, A. Salinity-induced tissue-specific diurnal changes in nitrogen assimilatory enzymes in tomato seedlings grown under high or low nitrate medium (2006), Plant Physiol. Biochem., 44, 409-419.
[Provan 2006] Provan, F.; Haavik, J.; Lillo, C. The regulatory phosphorylated serine in full-length nitrate reductase is necessary for optimal binding to a 14-3-3 protein (2006), Plant Sci., 170, 394-398.
[Fujii 2008] Fujii, T.; Takaya, N. Denitrification by the fungus Fusarium oxysporum involves NADH-nitrate reductase (2008), Biosci. Biotechnol. Biochem., 72, 412-420.
[Adhitya 2007] Adhitya, A.; Thomas, F.I.; Ward, B.B. Diversity of assimilatory nitrate reductase genes from plankton and epiphytes associated with a seagrass bed (2007), Microb. Ecol., 54, 587-597.
[Sicher 2008] Sicher, R.C.; Bunce, J.A. Growth, photosynthesis, nitrogen partitioning and responses to CO(2) enrichment in a barley mutant lacking NADH-dependent nitrate reductase activity (2008), Physiol. Plant., 134, 31-40.
[Lambeck 2010] Lambeck, I.; Chi, J.C.; Krizowski, S.; Mueller, S.; Mehlmer, N.; Teige, M.; Fischer, K.; Schwarz, G. Kinetic analysis of 14-3-3-inhibited Arabidopsis thaliana nitrate reductase (2010), Biochemistry, 49, 8177-8186.
[Nemie-Feyissa 2013] Nemie-Feyissa, D.; Krolicka, A.; F?rland, N.; Hansen, M.; Heidari, B.; Lillo, C. Post-translational control of nitrate reductase activity responding to light and photosynthesis evolved already in the early vascular plants (2013), J. Plant Physiol., 170, 662-667.
[Llamas 2017] Llamas, A.; Chamizo-Ampudia, A.; Tejada-Jimenez, M.; Galvan, A.; Fernandez, E. The molybdenum cofactor enzyme mARC moonlighting or promiscuous enzyme? (2017), Biofactors, 43, 486-494 .
[Chow 2013] Chow, F.; Pedersen, M.; Oliveira, M. Modulation of nitrate reductase activity by photosynthetic electron transport chain and nitric oxide balance in the red macroalga Gracilaria chilensis (Gracilariales, Rhodophyta) (2013), J. Appl. Phycol., 25, 1847-1853 .
[Luque-Almagro 2017] Luque-Almagro, V.M.; Manso, I.; Sullivan, M.J.; Rowley, G.; Ferguson, S.J.; Moreno-Vivian, C.; Richardson, D.J.; Gates, A.J.; Roldan, M.D. Transcriptional and translational adaptation to aerobic nitrate anabolism in the denitrifier Paracoccus denitrificans (2017), Biochem. J., 474, 1769-1787 .
[You 2018] You, C.; Liu, C.; Li, Y.; Jiang, P.; Ma, Q. Structural and enzymatic analysis of the cytochrome b5 reductase domain of Ulva prolifera nitrate reductase (2018), Int. J. Biol. Macromol., 111, 1175-1182 .
[BRENDA reference 765265] BRENDA reference 765265 
[Pinchbeck 2019] Pinchbeck, B.J.; Soriano-Laguna, M.J.; Sullivan, M.J.; Luque-Almagro, V.M.; Rowley, G.; Ferguson, S.J.; Roldan, M.D.; Richardson, D.J.; Gates, A.J. A dual functional redox enzyme maturation protein for respiratory and assimilatory nitrate reductases in bacteria (2019), Mol. Microbiol., 111, 1592-1603 .
[Mohn 2019] Mohn, M.A.; Thaqi, B.; Fischer-Schrader, K. Isoform-specific NO synthesis by Arabidopsis thaliana nitrate reductase (2019), Plants (Basel), 8, 67 .
[Cardoso 2021] Cardoso, N.C.; Papadopoulos, A.O.; Kana, B.D. Mycobacterium smegmatis does not display functional redundancy in nitrate reductase enzymes (2021), PLoS ONE, 16, e0245745 .